NAD+ + Dihydro-lipoamide = NADH + Lipoamide ( Citrate cycle )

Organism: Homo sapiens
Source: INOH (Pathway Commons 12) MI0022090

Steps:

Step 1. Oxidation/reduction
Dihydro-lipoamide + NAD+ <=> NADH + Lipoamide
Location: cell
Catalysed by: DLD
Follows, from another pathway: Succinyl-CoA + Dihydro-lipoamide = CoA + S-Succinyl-dihydro-lipoamide ( Citrate cycle )

Members (1): DLD